Curated chemical-gene interactions, Comparative Toxicogenomics Database
Organism: Mus musculus

Interactions in context:
- MT1 results in decreased susceptibility to the compound (PMID 14692620, 15071173, 15649619)
- MT2 results in decreased susceptibility to the compound (PMID 14692620, 15071173, 15649619)

Compound: mercuric oxide (MeSH C019468)
